Possible Homo sapiens genes, matched automatically to the figure's text: HDAC1, HDAC2, HDAC3, HDAC8, SLC13A5, SIRT2, SIRT1, SCGB1D4, TP53, TP63, TP73

Caption: The study by Bauer et al. places takeout (to) in a central, hub-like regulatory position in the lifespan regulatory network. to might modulate lifespan via different avenues: as a component of the DR pathway (e.g., Indy, Rpd3, Sir2, p53) and by regulating food uptake; by receiving signals from nutritional signaling pathways such as IIS (e.g., chico); by its potential involvement in lipophilic hormone signaling and metabolism (ecdysone [E], juvenile hormone [JH]), for example by regulating JH bioavailability; and by unknown interactions with G protein-coupled receptor signaling (methuselah).
Paper: Dietary restriction and other lifespan extending pathways converge                         at the activation of the downstream effector takeout. Martina Gáliková, et al. Aging (Albany NY). 2010 Jul;2(7):387-389. PMC2933885, F1
Pathway figure: The study by                                         Bauer et al
